Organism: Homo sapiens
Source: CORUM
Cell line: HEK 293 cells
Purification: coimmunoprecipitation
Reference: PMID 22884631

Subunits (2):
- NHERF4 (NHERF family PDZ scaffold protein 4): Na(+)/H(+) exchange regulatory cofactor NHE-RF4
- PTGIR (prostaglandin I2 receptor): Prostacyclin receptor

Complex: NHERF4-PTGIR complex
Synonyms: IKEPP-hIP complex
Functions: G protein-coupled receptor signaling pathway; prostacyclin receptor activity
Drugs: Intestinal and kidney enriched PDZ protein (IKEPP) interacts constitutively with the human I prostanoid receptor (hIP) but, at 10 min post-agonist activation with the selective hIP agonist cicaprost, this interaction is substantially increased which coincides with increased hIP-induced phosphorylation of IKEPP on Ser residue(s) (PMID: 22884631).
